A glycan

Properties:
- Mass: 1202.1
- Composition: (Gal)1 (GlcNAc)2 (Man)2 (Neu5Ac)1

The glycan described above: (Gal)1 (GlcNAc)2 (Man)2 (Neu5Ac)1
KEGG glycan G00679

Cross-references:
- CCSD
- :
- 3783
- 11632
- 14504
- 15932
- 18977
- 29430
- 30726
- 33653
- 42387
- GlyTouCan:
- G65484DP
- JCGGDB:
- JCGG-STR008224
